Reaction: 2 Fe(III)-[cytochrome c3] + H2 = 2 Fe(II)-[cytochrome c3]
Not balanced or not checked.
Compounds:
- Fe(III)-[cytochrome c3] (MNXM1090324; rheaG:11576)
- H2 (MNXM1108018; chebi:18276), H2, charge 0, SMILES [H][H]
- Fe(II)-[cytochrome c3] (MNXM1090325; rheaG:11577)

The same reaction in each source database:
- Rhea: 2 Fe(III)-[cytochrome c3] + H2 = 2 Fe(II)-[cytochrome c3] + 2 H(+)

Names: cytochrome-c3 hydrogenase
EC numbers: 1.12.2.1 (cytochrome-c3 hydrogenase)
Source identifiers: Rhea 20625
MetaNetX MNXR166102
